(R)-pantothenate biosynthesis in Rubrobacter xylanophilus (strain DSM 9941 / JCM 11954 / NBRC 16129 / PRD-1)

Class: Cofactor biosynthesis

Sub-pathway: (R)-pantothenate from (R)-pantoate and beta-alanine
Step 1 of 1: Pantothenate synthetase, gene panC (Rxyl_2469), UniProt Q1AT82, EC 6.3.2.1
  (R)-pantoate + beta-alanine + ATP = (R)-pantothenate + AMP + diphosphate + H(+) [RHEA:10912]
  Location: Cytoplasm
  Function: Catalyzes the condensation of pantoate with beta-alanine in an ATP-dependent reaction via a pantoyl-adenylate intermediate.
  Evidence for the pathway: by sequence model
